Analysis of a Generic Model of Eukaryotic Cell-Cycle Regulation (CellML model, repository ModelEngineering/ExplorerSB)

Publication: PMID 16581849

This CellML model represents the mammalian cell model taken from the original model code. This CellML model represents the budding yeast model taken from the original published paper. The model runs in both PCEnv and COR but does not replicate the published results. This may be because of the cell division event which we are currently unable to express in CellML. The units have been checked and they are consistent.
ABSTRACT: We propose a protein interaction network for the regulation of DNA synthesis and mitosis that emphasizes the universality of the regulatory system among eukaryotic cells. The idiosyncrasies of cell cycle regulation in particular organisms can be attributed, we claim, to speci?c settings of rate constants in the dynamic network of chemical reactions. The values of these rate constants are determined ultimately by the genetic makeup of an organism. To support these claims, we convert the reaction mechanism into a set of governing kinetic equations and provide parameter values (specific to budding yeast, fission yeast, frog eggs, and mammalian cells) that account for many curious features of cell cycle regulation in these organisms. Using one-parameter bifurcation diagrams, we show how overall cell growth drives progression through the cell cycle, how cell-size homeostasis can be achieved by two different strategies, and how mutations remodel bifurcation diagrams and create unusual cell-division phenotypes. The relation between gene dosage and phenotype can be summarized compactly in two-parameter bifurcation diagrams. Our approach provides a theoretical framework in which to understand both the universality and particularity of cell cycle regulation, and to construct, in modular fashion, increasingly complex models of the networks controlling cell growth and division.
The original paper reference is cited below:
Analysis of a Generic Model of Eukaryotic Cell-Cycle Regulation, Attila Csikasz-Nagy, Dorjsuren Battogtokh, Katherine C. Chen, Bela Novak, and John J. Tyson, 2006, Biophysical Journal, 90, 4361-4379. PubMed ID: 16581849

Component CycA
  values: CycA = 0.00994045
  d(CycA)/dtime = k_dissa * Tri_A + V_di * Tri_A + V_sa - V_da * CycA - k_assa * CKI * CycA
Component CycB
  values: CycB = 0.166841
  d(CycB)/dtime = V_sb - V_db * CycB + V_25 * pB - V_wee * CycB - k_assb * CycB * CKI + k_dissb * BCKI + V_di * BCKI
Component CycE
  values: CycE = 0.0776051
  d(CycE)/dtime = k_disse * Tri_E + V_di * Tri_E + V_se - V_de * CycE - k_asse * CKI * CycE
Component CycD
  values: CycD_0 = 0.05
  CycD = CycD_0 * mass
Component Cdc20_A
  values: Cdc20_A = 0.660587, J_a20 = 0.005, J_i20 = 0.005
  d(Cdc20_A)/dtime = k_a20 * APCP * Cdc20_i / (J_a20 + Cdc20_i) - Cdc20_A * k_i20 / (J_i20 + Cdc20_A) - Cdc20_A * k_d20
Component Cdc20_i
  values: Cdc20_i = 0.0185535, n20 = 1, J_20 = 1, J_a20 = 0.005, J_i20 = 0.005
  d(Cdc20_i)/dtime = (k_s20p + k_s20pp * CycB^n20) / (J_20^n20 + CycB^n20) + Cdc20_A * k_i20 / (J_i20 + Cdc20_A) - k_d20 * Cdc20_i - k_a20 * APCP * Cdc20_i / (J_a20 + Cdc20_i)
Component APC
  values: APC_T = 1
  APC = (APC_T - APCP) / 1
Component APCP
  values: APCP = 0.671627, J_aie = 0.01, J_iie = 0.01
  d(APCP)/dtime = k_aie * CycB * APC / (J_aie + APC) - k_iie * APCP / (J_iie + APCP)
Component pB
  values: pB = 0.00981487
  d(pB)/dtime = V_wee * CycB - V_db * pB - k_assb * pB * CKI + k_dissb * pBCKI + V_di * pBCKI - V_25 * pB
Component BCKI
  values: BCKI = 0
  d(BCKI)/dtime = k_assb * CycB * CKI - k_dissb * BCKI + V_25 * pBCKI - V_wee * BCKI - V_db * BCKI - V_di * BCKI
Component pBCKI
  values: pBCKI = 0
  d(pBCKI)/dtime = k_assb * pB * CKI - k_dissb * pBCKI - V_25 * pBCKI + V_wee * BCKI - V_db * pBCKI - V_di * pBCKI
Component Tri_A
  values: Tri_A = 0.0171538
  d(Tri_A)/dtime = k_assa * CKI * CycA - k_dissa * Tri_A - V_di * Tri_A - V_da * Tri_A
Component Tri_E
  values: Tri_E = 0.311726
  d(Tri_E)/dtime = k_asse * CKI * CycE - k_disse * Tri_E - V_di * Tri_E - V_de * Tri_E
Component CKI
  values: CKI = 0.295408
  d(CKI)/dtime = (-k_assb) * CycB * CKI + k_dissb * BCKI - k_assb * pB * CKI + k_dissb * pBCKI + V_db * BCKI + V_db * pBCKI + V_si - V_di * CKI - k_assa * CKI * CycA + k_dissa * Tri_A + V_da * Tri_A - k_asse * CKI * CycE + k_disse * Tri_E + V_de * Tri_E
Component Cdh1_i
  values: Cdh1_T = 1
  Cdh1_i = (Cdh1_T - Cdh1) / 1
Component Cdh1
  values: Cdh1 = 0.999236, J_ah1 = 0.01, J_ih1 = 0.01
  d(Cdh1)/dtime = Cdh1_i * V_ah1 / (J_ah1 + Cdh1_i) - Cdh1 * V_ih1 / (J_ih1 + Cdh1)
Component mass
  values: mass = 1.17422, mu = 0.004951 first order rate constant, maxmass = 10000
  d(mass)/dtime = mu * mass * (1 - mass / maxmass)
Component V_atf
  V_atf = k_atfp + k_atfapp * CycA + k_atfepp * CycE + k_atfdpp * CycD
Component V_itf
  V_itf = k_itfp + k_itfapp * CycA + k_itfbpp * CycB
Component TF_E
  values: J_itf = 0.01, J_atf = 0.01
  TF_E = 2 * V_atf * J_itf / (V_itf - V_atf + J_atf * V_itf + J_itf * V_atf + sqrt((V_itf - V_atf + J_atf * V_itf + J_itf * V_atf)^2 - 4 * (V_itf - V_atf) * J_itf * V_atf))
Component V_de
  V_de = k_dep + k_deepp * CycE + k_deapp * CycA + k_debpp * CycB
Component V_da
  V_da = k_dap + (k_dapp + k_dappp) * Cdc20_A + k_dappp * Cdc20_i
Component TF_I
  values: J_ifi = 88, J_afi = 88
  Cdc14 = Cdc20_A
  TF_I = 2 * k_afi * Cdc14 * J_ifi / (k_ifip + k_ifibpp * CycB - k_afi * Cdc14 + J_afi * (k_ifip + k_ifibpp * CycB) + J_ifi * k_afi * Cdc14 + sqrt((k_ifip + k_ifibpp * CycB - k_afi * Cdc14 + J_afi * (k_ifip + k_ifibpp * CycB) + J_ifi * k_afi * Cdc14)^2 - 4 * (k_ifip + k_ifibpp * CycB - k_afi * Cdc14) * J_ifi * k_afi * Cdc14))
Component V_ah1
  V_ah1 = k_ah1p + k_ah1pp * Cdc14
Component V_ih1
  V_ih1 = k_ih1p + k_ih1app * CycA + k_ih1bpp * CycB + k_ih1epp * CycE + k_ih1dpp * CycD
Component V_si
  V_si = k_sip + k_sipp * TF_I
Component V_di
  V_di = (k_dip + k_diapp * CycA + k_dibpp * CycB + k_diepp * CycE + k_didpp * CycD) / (1 + k_14di * Cdc14)
Component preMPF
  preMPF = pB + BCKI
Component CycBT
  CycBT = CycB + pB + BCKI + pBCKI
Component CycAT
  CycAT = CycA + Tri_A
Component CycET
  CycET = CycE + Tri_E
Component Tri_B
  Tri_B = BCKI + pBCKI
Component CKIT
  CKIT = CKI + BCKI + pBCKI + Tri_A + Tri_E
Component Cdc20_T
  Cdc20_T = Cdc20_i + Cdc20_A
Component TF_B
  values: J_ifb = 0.1, J_afb = 0.1
  TF_B = 2 * k_afb * CycB * J_ifb / (k_ifb - k_afb * CycB + J_afb * k_ifb + J_ifb * k_afb * CycB + sqrt((k_ifb - k_afb * CycB + J_afb * k_ifb + J_ifb * k_afb * CycB)^2 - 4 * (k_ifb - k_afb * CycB) * k_afb * CycB * J_ifb))
Component V_sb
  V_sb = mass * (k_sbp + k_sbpp * TF_B)
Component V_sa
  V_sa = mass * (k_sap + k_sapp * TF_E)
Component V_se
  V_se = mass * (k_sep + k_sepp * TF_E)
Component V_db
  V_db = k_dbp + k_dbhpp * Cdh1 + k_dbcpp * Cdc20_A
Component Wee1
  values: J_iwee = 0.05, J_awee = 0.05
  Wee1 = 2 * (k_aweep + k_aweepp * Cdc14) * J_iwee / (k_iweep + k_iweepp * CycB - (k_aweep + k_aweepp * Cdc14) + J_awee * (k_iweep + k_iweepp * CycB) + J_iwee * (k_aweep + k_aweepp * Cdc14) + sqrt((k_iweep + k_iweepp * CycB - (k_aweep + k_aweepp * Cdc14) + J_awee * (k_iweep + k_iweepp * CycB) + J_iwee * (k_aweep + k_aweepp * Cdc14))^2 - 4 * (k_iweep + k_iweepp * CycB - (k_aweep + k_aweepp * Cdc14)) * (k_aweep + k_aweepp * Cdc14) * J_iwee))
Component V_wee
  V_wee = k_weep + k_weepp * Wee1
Component Cdc25
  values: J_i25 = 0.1, J_a25 = 0.1
  Cdc25 = 2 * (k_a25p + k_a25pp * CycB) * J_i25 / (k_i25p + k_i25pp * Cdc14 - (k_a25p + k_a25pp * CycB) + J_a25 * (k_i25p + k_i25pp * Cdc14) + (k_a25p + k_a25pp * CycB) * J_i25 + sqrt((k_i25p + k_i25pp * Cdc14 - (k_a25p + k_a25pp * CycB) + J_a25 * (k_i25p + k_i25pp * Cdc14) + (k_a25p + k_a25pp * CycB) * J_i25)^2 - 4 * (k_i25p + k_i25pp * Cdc14 - (k_a25p + k_a25pp * CycB)) * (k_a25p + k_a25pp * CycB) * J_i25))
Component V_25
  V_25 = k_25p + k_25pp * Cdc25
Component kinetic_parameters
  values: k_25p = 0.01 first order rate constant, k_25pp = 5 first order rate constant, k_14di = 0, k_a20 = 0.5 first order rate constant, k_a25p = 0 first order rate constant, k_a25pp = 1 first order rate constant, k_afb = 1 first order rate constant, k_afi = 88 first order rate constant, k_ah1p = 0.18 first order rate constant, k_ah1pp = 3.5 first order rate constant, k_aie = 0.07 first order rate constant, k_assa = 25 first order rate constant, k_assb = 0 first order rate constant, k_asse = 50 first order rate constant, k_atfp = 0 first order rate constant, k_atfapp = 0.2 first order rate constant, k_atfdpp = 3 first order rate constant, k_atfepp = 0.5 first order rate constant, k_aweep = 0.3 first order rate constant, k_aweepp = 0 first order rate constant, k_d20 = 0.15 first order rate constant, k_dap = 0.02 first order rate constant, k_dapp = 2 first order rate constant, k_dappp = 0 first order rate constant, k_dbp = 0.005 first order rate constant, k_dbhpp = 2 first order rate constant, k_dbcpp = 0.1 first order rate constant, k_dep = 0.01 first order rate constant, k_deapp = 0.5 first order rate constant, k_debpp = 0.5 first order rate constant, k_deepp = 0.1 first order rate constant, k_dip = 0.8 first order rate constant, k_diapp = 5 first order rate constant, k_dibpp = 5 first order rate constant, k_didpp = 0 first order rate constant, k_diepp = 5 first order rate constant, k_disse = 1 first order rate constant, k_dissb = 0 first order rate constant, k_dissa = 1 first order rate constant, k_i20 = 0.25 first order rate constant, k_i25p = 0.3 first order rate constant, k_i25pp = 0 first order rate constant, k_ifb = 0.1 first order rate constant, k_ifip = 88 first order rate constant, k_ifibpp = 88 first order rate constant, k_ih1p = 0 first order rate constant, k_ih1app = 0.2 first order rate constant, k_ih1bpp = 1 first order rate constant, k_ih1dpp = 0 first order rate constant, k_ih1epp = 0.1 first order rate constant, k_iie = 0.18 first order rate constant, k_itfp = 0.25 first order rate constant, k_itfapp = 0.1 first order rate constant, k_itfbpp = 0.1 first order rate constant, k_iweep = 0 first order rate constant, k_iweepp = 1 first order rate constant, k_s20p = 0 first order rate constant, k_s20pp = 0.15 first order rate constant, k_sap = 0 first order rate constant, k_sapp = 0.025 first order rate constant, k_sbp = 0.01 first order rate constant, k_sbpp = 0.03 first order rate constant, k_sep = 0.01 first order rate constant, k_sepp = 0.18 first order rate constant, k_sip = 1.8 first order rate constant, k_sipp = 0 first order rate constant, k_weep = 0.02 first order rate constant, k_weepp = 0.2 first order rate constant